Carbaryl
Cavia porcellus, Comparative Toxicogenomics Database, MeSH D012721

Interactions in context:
- Carbaryl binds to and results in increased activity of AHR protein (PMID 9853009)
- Carbaryl inhibits the reaction [Tetrachlorodibenzodioxin binds to AHR protein] (PMID 17431010, 9853009)
